Cell type: Shoot apical meristem, shoot apex
Species: Solanum lycopersicum
Database: GreenCells
Tissue: shoot apex

Published markers (5):
- PTS (PETROSELINUM): PTS
- RPL8 (ribosomal protein L2): RPL8
- RBCS4 (ribulose bisphosphate carboxylase small chain 3B, chloroplastic-like):  -
- rbcS1 (ribulose bisphosphate carboxylase small chain 1, chloroplastic): rbcS1
- LOC543974 (ribulose bisphosphate carboxylase small chain 2A, chloroplastic): LOC543974
